Caption: M. xanthus alkyl ether lipids, plasmalogens and their biosynthesis. (A) M. xanthus plasmalogen MxVEPE: 1-(13-methyl-1Z-tetradecenyl)-2-(13-methyl-tetradecanonyl)-sn-glycero-3-phosphoethanolamine; its alkyl ether (plasmanyl) precursor MxAEPE: 1-(13-methyl-tetradecanyl)-2-(13-methyl-tetradecanoyl)-sn-glycero-3-phosphoethanolamine; and the alkyldiacylglycerol ether lipid TG-1: rac1,2-di-(13-methyltetradecanoyl)-3-(13-methyltetradecyl)-glycerol. LIPID MAPS Structure Database (https://www.lipidmaps.org/databases/lmsd) systematic and common names are used. (B) Plasmalogen biosynthesis pathway in M. xanthus highlighting known and proposed steps. Top: The elbA-elbE and the MXAN_1676-MXAN_1674 operons. Arrows indicate genes and the ovals inside depict proteins or putative domains. AGPS, FAR, and ACS are as in , AT is acyltransferase (AGPAT/GNPAT-like); C is acyl-carrier protein or ACP; NAD is an NAD-dependent epimerase/dehydratase family protein; “?” is a protein domain of unknown function. Bottom: Proposed and known steps in M. xanthus plasmalogen biosynthesis. Broken arrows indicate multiple steps involved, and the thick arrow for ElbD indicates this pathway is predominant. Steps from the iso-branched fatty acid to the alkyl ether lipid MxAEPE are unknown and may involve hypothetical conversion to a fatty alcohol (red dashed box) as in the mammalian aerobic plasmalogen biosynthesis pathway.
Paper: Plasmalogens and Photooxidative Stress Signaling in Myxobacteria, and How it Unmasked CarF/TMEM189 as the Δ1′-Desaturase PEDS1 for Human Plasmalogen Biosynthesis. S. Padmanabhan, et al. Front Cell Dev Biol. 2022;10:884689. PMC9131029, F3
Pathway figure: Plasmalogens and Photooxidative Stress Signaling in Myxobacteria, and How it Unmasked CarF/TMEM189 as the Δ1′-Desaturase PEDS1 for Human Plasmalogen Biosynthesis
